CHP2 (Homo sapiens): relations recorded in Comparative Toxicogenomics Database
This database curates links between chemicals and genes. Its gene-to-gene pairs are inferred by rule, often only because both genes are linked to the same chemical, so the cited papers may not show a direct effect.

CHP2 has its expression controlled by NOG [PMID 27188386].
CHP2 is affected by benzo[a]pyrene [PMID 27901495]; bis(2-ethylhexyl) phthalate [PMID 31163220]; butanal [PMID 26079696]; dorsomorphin [PMID 27188386]; entinostat [PMID 26272509, 27188386]; formaldehyde [PMID 27664576]; hydroquinone [PMID 31256213]; nickel atom [PMID 24768652]; pentanal [PMID 26079696]; sodium arsenite [PMID 34032870]; tanespimycin [PMID 31370342]; testosterone [PMID 33359661]; testosterone undecanoate [PMID 19074003]; valproic acid [PMID 24383497, 25979313].